9 reactions in ModelSEED biochemistry, ordered through shared intermediates.

1. R07658 (rxn07473): NAD + UDPglucuronate <=> NADH + CO2 + UDP-L-Ara4O. EC 1.1.1.305
2. R07659 (rxn07474): L-Glutamate + UDP-L-Ara4O <=> 2-Oxoglutarate + UDP-L-Ara4N. EC 2.6.1.87, 2.6.1.92; dG'0 6.6 +/- 0.6 kcal/mol (eQuilibrator)
3. R07660 (rxn07475): 10-Formyltetrahydrofolate + UDP-L-Ara4N <=> H+ + Tetrahydrofolate + UDP-L-Ara4FN. EC 2.1.2.13
4. UDP-4-deoxy-4-formamido-L-arabinose:undecaprenyl-phosphate 4-deoxy-4-formamido-L-arabinosyltransferase (rxn07476): Undecaprenylphosphate + UDP-L-Ara4FN <=> UDP + Undecaprenyl phosphate alpha-L-Ara4FN. EC 2.4.2.-, 2.7.8.30
5. 4-deoxy-4-formamido-L-arabinose-phosphoundecaprenol amidohydrolase (rxn07477): H2O + Undecaprenyl phosphate alpha-L-Ara4FN => Formate + Undecaprenyl phosphate alpha-L-Ara4N. EC 3.5.1.-
6. unnamed reaction (rxn40795): kdo2-lipid a + Undecaprenyl phosphate alpha-L-Ara4N => di-trans,poly-cis-Undecaprenyl phosphate. EC 2.4.2.43
7. undecaprenyl phosphate-alpha-L-Ara4N transferase (rxn25998): 2 di-trans,poly-cis-Undecaprenyl phosphate + 4'-alpha-L-Ara4N-alpha-Kdo-(2->4)-alpha-Kdo-(2->6)-[P4'-alpha-L-ara4N]-lipid A => kdo2-lipid a + 2 Undecaprenyl phosphate alpha-L-Ara4N. EC 2.4.2.43
8. undecaprenyl-phosphate 4-deoxy-4-formamido-L-arabinose transferase (rxn26064): UDP-L-Ara4FN + di-trans,poly-cis-Undecaprenyl phosphate <=> UDP + Undecaprenyl phosphate alpha-L-Ara4FN. EC 2.4.2.53, 2.7.8.30
9. unnamed reaction (rxn41405): UDP-L-Ara4N + FORMYL-THF-GLU-N <=> H+ + UDP-L-Ara4FN + THF-GLU-N. EC 2.1.2.13

Name of this MetaCyc pathway: polymyxin resistance
Classes: Antibiotic Resistance; Lipopolysaccharide Biosynthesis; Detoxification; Cell Structure Biosynthesis